Organism: Serratia proteamaculans (strain 568)

Sub-pathway: D-ribulose 5-phosphate from D-glucose 6-phosphate (oxidative stage)
Step 2 of 3: 6-phosphogluconolactonase, gene pgl (Spro_1307), UniProt A8GBC1, EC 3.1.1.31
  6-phospho-D-glucono-1,5-lactone + H2O = 6-phospho-D-gluconate + H(+) [RHEA:12556]
  Evidence for the pathway: by sequence model

Pathway: pentose phosphate pathway (carbohydrate degradation) in Serratia proteamaculans (strain 568).
